Sorbic Acid
Rattus norvegicus, Comparative Toxicogenomics Database, MeSH D013011

Sorbic Acid results in increased expression of mRNA:
- Nfkb1, Tlr2, Tlr4, Tnf (PMID 37045926)

Sorbic Acid results in decreased expression of protein:
- Alpl, Cat, Sod1 (PMID 37045926)

Sorbic Acid results in increased expression of protein:
- Got1, Gpt (PMID 37045926)

Sorbic Acid results in increased activity of protein:
- Gpt (PMID 29981020)

Interactions in context:
- [Food Preservatives results in increased abundance of Sorbic Acid] which results in increased expression of IFNG mRNA (PMID 32179172)
- [Food Preservatives results in increased abundance of Sorbic Acid] which results in increased expression of IL10 mRNA (PMID 32179172)
- [Food Preservatives results in increased abundance of Sorbic Acid] which results in increased expression of IL1B mRNA (PMID 32179172)
- [Food Preservatives results in increased abundance of Sorbic Acid] which results in increased expression of IL6 mRNA (PMID 32179172)
- [Food Preservatives results in increased abundance of Sorbic Acid] which results in increased expression of TNF mRNA (PMID 32179172)

Effects on cell and tissue processes:
- Sorbic Acid results in increased alkaline phosphatase activity, in Serum (PMID 29981020)
- Sorbic Acid affects creatinine metabolic process, in Serum (PMID 29981020)
- [Sorbic Acid affects creatinine metabolic process] which results in increased abundance of Creatinine, in Serum (PMID 29981020)
- Sorbic Acid results in increased DNA catabolic process, endonucleolytic, in Liver (PMID 29981020)
- Sorbic Acid results in increased L-alanine:2-oxoglutarate aminotransferase activity, in Serum (PMID 29981020)
- [Sorbic Acid results in increased L-alanine:2-oxoglutarate aminotransferase activity] which results in increased activity of GPT protein, in Serum (PMID 29981020)
- Sorbic Acid results in increased L-aspartate:2-oxoglutarate aminotransferase activity, in Serum (PMID 29981020)
- Sorbic Acid results in increased leukocyte migration involved in inflammatory response, in Liver (PMID 29981020)
- Sorbic Acid results in increased necrotic cell death, in Liver (PMID 29981020)
- Sorbic Acid results in increased necrotic cell death, in Kidney (PMID 29981020)
- Sorbic Acid results in increased negative regulation of glutathione biosynthetic process, in Liver (PMID 37045926)
- [Food Preservatives results in increased abundance of Sorbic Acid] which results in increased negative regulation of humoral immune response mediated by circulating immunoglobulin, in Serum (PMID 32179172)
- [Food Preservatives results in increased abundance of Sorbic Acid] which results in increased negative regulation of innate immune response, in Serum (PMID 32179172)
- [Food Preservatives results in increased abundance of Sorbic Acid] which results in increased negative regulation of lysozyme activity, in Serum (PMID 32179172)
- [Food Preservatives results in increased abundance of Sorbic Acid] which results in increased negative regulation of phagocytosis, in Serum, Neutrophils (PMID 32179172)
- Sorbic Acid results in increased positive regulation of inflammatory response, in Liver, Portal System (PMID 37045926)
- [[Food Preservatives results in increased abundance of Sorbic Acid] which results in increased positive regulation of interleukin-4 production] which results in increased secretion of IL4 protein, in Serum (PMID 32179172)
- Sorbic Acid results in increased positive regulation of lipid catabolic process, in Liver, Kidney (PMID 37045926)
- Sorbic Acid results in increased positive regulation of monocyte extravasation, in Liver, Portal System (PMID 37045926)
